glycerophosphodiester degradation

Organism: Arabidopsis thaliana
Source: AraCyc PMN 17

Reactions in order:
1. a glycerophosphodiester + H2O => an alcohol + sn-glycerol 3-phosphate + H+ (EC 3.1.4.46; GLYCPDIESTER-RXN)
   enzyme: glycerophosphodiester phosphodiesterase, encoded by AT5G58170, AT3G20520, AT1G66980, AT3G02040, AT1G66970, AT5G41080, AT5G08030, AT5G43300, AT5G58050, AT1G74210, AT4G26690, AT1G36005, AT5G55480, AT1G71340
2. an electron-transfer quinone + sn-glycerol 3-phosphate [in] => an electron-transfer quinol + glycerone phosphate [in] (EC 1.1.5.3; RXN-15745)
   enzyme: glycerol-3-phosphate dehydrogenase, encoded by SDP6 (AT3G10370); located in mitochondrion; evidence: PMID 12586344. Note: SDP6 is a mitochondrial form of glycerol-3-phosphate dehydrogenase that is used to oxidize glycerol-3-phosphate to DHAP and to use the electrons to reduce the mitochondrial ubiquinone pool. The highest gene expression was detected in germinating seeds consistent with its role in storage lipid catabolism and glycerol dissimilation.

Genes (27): SVL5, SVL3, SNC4, SRG3, SVL2, GDPD2, GDPD6, GDPD3, SVL4, GDPD5, SHV3, AT1G36005, SVL1, GDPD4, SDP6, AT1G70250, AT4G18250, AT1G66920, AT5G38250, AT5G39020, AT5G38240, AT5G38260, AT5G39030, AT1G66910, AT1G67000, PR5K, AT1G66930

Identifier: PWY-6952
Pathway class: Glycerol Degradation
Linked pathways: glycerone phosphate -> glycolysis I (from glucose 6-phosphate)
References: PMID 2829735, 1851953, 340460, 3286606

Summary:
Supporting evidence for this pathway in Arabidopsis thaliana col: Enzyme(s) that catalyzes one or more of the key reactions in this pathway were predicted in Arabidopsis thaliana col. Summary from MetaCyc: The pathway desribes the degradation of glycerophosphodiesters into an alcohol and glycerone phosphate. The first enzyme, EC 3.1.4.46, removes a hydrophilic alcohol, including choline, ethanolamine, glycerol, inositol and serine [PMID 2829735]. The second enzyme, EC 1.1.5.3, oxidizes sn-glycerol 3-phosphate to glycerone phosphate, transferring the electrons to the membrane quinone pool. Escherichia coli K12 possesses two systems the salvage of glycerophosphoryl diesters, the Glp system and the Ugp system. In the Glp system, the EG10399 gene encodes a periplasmic glycerophosphoryl diester phosphodiesterase (periplasmic GDP) which hydrolyzes deacylated phospholipids to an alcohol and sn-glycerol 3-phosphate. The latter is then transported into the cell by the GlpT transporter. Periplasmic GDP is specific for the glycerophospho- moiety of the substrate, while the alcohol can be any one of several alcohols. This provides the cell with the capability of channeling a wide variety of glycerophosphodiesters into the glpQT-encoded dissimilatory system. In the Ugp system the diesters are hydrolyzed during transport at the cytoplasmic side of the inner membrane to sn-glycerol 3-phosphate and an alcohol by a cytoplasmic GDP, an enzyme encoded by the EG11050 gene. The Ugp system is induced when the cells are starved for inorganic phospate, which is generates phosphate by the system [PMID 1851953]. In Escherichia coli sn-glycerol 3-phosphate can be further metabolized to glycerone phosphate by either of two membrane-bound enzymes, depending on the growth conditions. The presumed role of this process is the salvage of glycerol and glycerol phosphates generated by the breakdown of phospholipids and triacylglycerol. Under aerobic conditions, a homodimeric aerobic glycerol-3-P dehydrogenase (encoded by the EG10394 gene) is produced, which can accept either oxygen or nitrate as the electron acceptor [PMID 340460]. Under anaerobic conditions, a different glycerol-3-P dehydrogenase is preferentially expressed. This tri-heteromeric protein complex, which is encoded by the glpACB operon, channels the electrons from sn-glycerol 3-phosphate to either fumarate or nitrate [PMID 3286606].
